Neuronal nicotinic acetylcholine receptor complex, alpha3-beta4
Organism: Homo sapiens
Complex Portal accession: CPX-2200
Also called: ionotropic acetylcholine receptor complex; neuronal nicotinic acetylcholine-gated receptor-channel complex; neuronal nicotinic cholinergic receptor complex; neuronal acetylcholine receptor; alpha3-beta4; neuronal nicotinic acetylcholine-gated ion channel complex; neuronal nicotinic acetylcholine-gated cation channel complex; neuronal nicotinic acetylcholine-gated receptor complex
Assembly: Heteropentamer

A ligand-gated ion channel receptor complex that is sensitive to endogenous achetylcholine and exogenous nicotinic agents. Ligand binding causes a conformational change of the receptor resulting in the formation of a pore that is permeable to Na+ and/or Ca2+ (inward) and K+ (outward) thereby depolarising the neuron. Mediates fast, short-lived synaptic transmission of neurotransmitters. Found in the central nervous systems brain (cerebellum, habenula, pineal gland, trigeminal nerve, vagus nerve), the peripheral nervous system (autonomic ganglia, ciliary ganglia) and non-neural tissues (adrenal medulla). Upregulated by pro-inflammatory cytokines, like TNF-alpha.

Properties: Pentamer with stoichiometry 2:3, possibly also 3:2. The alpha subunit always supplies the ‘plus’-side of the ligand binding interface and determines ligand affinity whilst any subunit can supply the ‘minus’-binding side which determines ligand selectivity. At least two ligand binding sides are present. Each subunit has four transmembrane domains and the transmembrane domains 2 line the channel influencing channel conductance and ion selectivity. Signal sequences guide cotranslational assembly in the ER membrane. Palmitoylation of cysteine residues during assembly influence cell-specific expression on the plasma membrane. N-linked, NH2-terminal glycosylation is required for insertion into the plasma membrane. Phosphorylation of the cytoplasmic loop regulates assembly, expression and function. MW ~290 kD for pentamer.

Gene Ontology: acetylcholine-gated cation channel activity (GO:0022848); membrane depolarization (GO:0051899); nicotinic acetylcholine-gated receptor-channel complex (GO:0005892); acetylcholine binding (GO:0042166)

Components:
CHRNB4 processed chain (Neuronal acetylcholine receptor subunit beta-4, UniProt P30926-PRO_0000000389)
CHRNA3 processed chain (Neuronal acetylcholine receptor subunit alpha-3, UniProt P32297-PRO_0000000346)

Ligands: acetylcholine (CHEBI:15355); nicotine (CHEBI:18723)
Disease: Susceptibility to nicotine dependence [EFO:0003768]: Long term nicotine use can lead to neural adaptation either through post-translational upregulation of receptors at the plasma membrane, especially the high-affinity alpha4-beta2 type, or desensitisation or permanent inactivation affecting endogenous acetylcholine activation and pre-synaptic dopamine release.; Susceptibility to develop lung cancer [EFO:0001071]
Rhea reactions: RHEA:34963, RHEA:29463, RHEA:29671
Reactome: R-HSA-629575
ChEMBL targets: CHEMBL1907594
Evidence: biological system reconstruction evidence based on orthology evidence used in manual assertion (ECO:0005544)
References: PMID 10353988, PMID 25460185, PMID 15247319, PMID 19481063, PMID 19126755